ALK
Organism: Homo sapiens
Identifier: Q9UM73
Protein name: ALK tyrosine kinase receptor

Regulation collected from pathway and interaction resources:
ALK (ALK tyrosine kinase receptor) activates ALK [HINT, HPRD, HPRD-phos, PhosphoSite, SIGNOR, dbPTM, iPTMnet, phosphoELM; PMID 22263917, 24819116, 25517749, 34646012, 34819673, 35640677, 9174053, 9819383, 11110708, 15592455, 15938644, 28370702, 30459283, 18083107]
PTN (Pleiotrophin) activates ALK [CellChatDB, CellPhoneDB, CellTalkDB, Cellinker, DIP, EMBRACE, Fantom5, HINT, HPRD, ICELLNET, Ramilowski2015, SIGNOR, SPIKE, STRING, SignaLink3, connectomeDB2020, iTALK; PMID 11278720, 25620911, 28356350, 1848244, 16713569, 23331499]
ALKAL2 (ALK and LTK ligand 2) acts on ALK [CellTalkDB, HINT, ICELLNET, connectomeDB2020; PMID 26418745, 34646012, 34819673, 26630010]
MDK (Midkine) activates ALK [CellChatDB, CellPhoneDB, CellTalkDB, EMBRACE, Fantom5, HPMR, HPRD, ICELLNET, Ramilowski2015, SignaLink3, Wang, connectomeDB2020, iTALK; PMID 1212200912122000, 19459784, 12122009, 23331499]
ALKAL1 (ALK and LTK ligand 1) acts on ALK [CellTalkDB, ICELLNET, IntAct, connectomeDB2020; PMID 26418745, 26630010]
IRS1 (Insulin receptor substrate 1) activates ALK [HPRD, SPIKE, Wang; PMID 9174053, 17145710]
MAP3K3 (Mitogen-activated protein kinase kinase kinase 3) acts on ALK [PhosphoPoint, SPIKE; PMID 14743216, 17145710]
PTPRB (Receptor-type tyrosine-protein phosphatase beta) activates (majority of sources) or inhibits ALK [SIGNOR, SignaLink3; PMID 17681947, 23331499]
PTPRZ1 (Receptor-type tyrosine-protein phosphatase zeta) activates (majority of sources) or inhibits ALK [HPRD, SIGNOR, SignaLink3, Wang; PMID 17681947, 23331499]
MAP3K14 (Mitogen-activated protein kinase kinase kinase 14) acts on ALK [PhosphoPoint, SPIKE; PMID 17145710]
STAT3 (Signal transducer and activator of transcription 3) activates ALK [SPIKE, Wang; PMID 17145710]
VCL (Vinculin) acts on ALK [CellTalkDB; PMID 21213368]
Signalling regulators without a cited paper, each activates ALK: SHH [Wang]
PHOX2B (Paired mesoderm homeobox protein 2B) induces transcription of ALK [ExTRI, GEREDB, TRRUST, DoRothEA confidence D; PMID 20957039]
hsa-miR-96 targets the mRNA of ALK [miRTarBase; PMID 22414602]
Small molecules without a cited paper, each acts on ALK: 10113978, 10184653, 104741, 11626560, 11707110, 123631, 126941, 135410875, 135565923, 138911098, 176870, 249332, 25141092, 25171648, 25183872, 3081361, 31703, 36462, 3690, 44462760, 44631912, 49803313, 49806720, 49846579, 5284616, 5291, 5330286, 5394, 57379345, 5743, 60700, 60838, 6253, 68165256, 71496458, 71731823 [CancerDrugsDB]
Phosphorylation at Tyr1059 by ALK [KEA; PMID 11110708, 9819383]
Phosphorylation at Tyr1092 by ALK [KEA; PMID 11110708, 15592455, 9819383]
Phosphorylation at Tyr1096 by ALK [KEA; PMID 11110708, 15592455, 9819383]
Phosphorylation at Tyr1131 by ALK [KEA; PMID 11110708, 15592455, 9819383]
Phosphorylation at Tyr1239 by ALK [KEA; PMID 11110708, 9819383]
Phosphorylation at Tyr1278 by ALK [BEL-Large-Corpus, HPRD, KEA, PhosphoSite, SIGNOR, phosphoELM; PMID 11110708, 15592455, 15938644, 9819383, 15212693]
Phosphorylation at Tyr1282 by ALK [BEL-Large-Corpus, HPRD, KEA, PhosphoSite, phosphoELM; PMID 9174053, 11110708, 15592455, 15938644, 9819383, 15212693]
Phosphorylation at Tyr1283 by ALK [BEL-Large-Corpus, HPRD, KEA, PhosphoSite, phosphoELM; PMID 9174053, 11110708, 9819383, 15212693]
Phosphorylation at Tyr1327 by ALK [KEA; PMID 11110708, 9819383]
Phosphorylation at Tyr1330 by ALK [KEA; PMID 11110708, 9819383]
Phosphorylation at Tyr1359 by ALK [KEA; PMID 11110708, 9819383]
Phosphorylation at Tyr1385 by ALK [KEA; PMID 11110708, 9819383]
Phosphorylation at Tyr1401 by ALK [KEA; PMID 11110708, 9819383]
Phosphorylation at Tyr1507 by ALK [KEA; PMID 11110708, 15592455, 9819383]
Phosphorylation at Tyr1586 by ALK [KEA; PMID 11110708, 9819383]
Phosphorylation at Tyr1604 by ALK [HPRD, KEA, PhosphoSite, REACH, RLIMS-P, phosphoELM; PMID 9819383, 15592455, 21625996, 28030793, 28432815]
Binding partners, no direction known: HLA-B [HINT, SPIKE; PMID 29441070, 17145710]

Intercellular roles and location: cell surface, extracellular, intracellular, plasma membrane, plasma membrane transmembrane, receptor, transmembrane, transmembrane predicted
SignaLink pathways: Receptor tyrosine kinase